Text mining of the figure suggests these Homo sapiens genes: TLR4, TLR2, TLR6, TLR5, TIRAP, MYD88, TLR8, TLR7, IRF3, TRAF6, TLR9
Text mining of the figure suggests these Mus musculus genes: Tlr2, Tlr6, Tlr5, Tirap, Myd88, Tlr8, Tlr7, Irf3, Traf6, Apk, Tlr9

Caption: TLRs and signaling molecules on the basis of literatures. The majority of TLRs seem to function as a homodimer, but TLR2 forms a heterodimer with TLR1 or TLR6. TLR signaling consists of two distinct pathways: the MyD88-dependent and MyD88-independent cascades. TLR4 can activate both MyD88-dependent and MyD88-independent pathways. TLR3 in the endosome recruits TRIF and mediates the MyD88-independent pathway. The engagement of TLR7, TLR8, and TLR9 in the endosome membrane leads to the formation of a complex that consists of MyD88 and IRAK. TLR2, TLR7, TLR8, and TLR9 can only activate MyD88-dependent pathway. LPS, lipopolysaccharides; dsRNA, double-stranded RNA; ssRNA, single-stranded RNA; TIRAP, TIR domain-containing adaptor protein/MyD88 adaptor-like protein; TIR, Toll-like/IL-1 receptor; TRAM, TRIF-related adaptor molecule; TRIF, TIR-domain-containing adaptor-inducing IFN-β; IRF3, interferon regulatory factor 3; IRAK, interleukin-1 receptor-associated kinase; TRAF6, tumor necrosis factor receptor- (TNFR-) associated factor 6; MAPK, mitogen-activated protein kinase; AP-1, activator protein 1; NF-κB, nuclear factor-κB; IFN-β, interferon-β.
Paper: The Interplay of Renin-Angiotensin System and Toll-Like Receptor 4 in the Inflammation of Diabetic Nephropathy. Qi Feng, et al. J Immunol Res. 2020;2020:6193407. PMC7210546, F1
Pathway figure: TLRs and signaling molecules on the basis of literatures
